Reaction: UDP-D-glucose + Biochanin A <-> UDP + Biochanin A-beta-D-glucoside (SABIO-RK)
Pathways: Isoflavonoid biosynthesis
KEGG Reaction: R06795

Medicago truncatula: Hexosyltransferases (EC 2.4.1), UGT78G1 (A6XNC6). Source: A functional genomics approach to (iso)flavonoid glycosylation in the model legume Medicago truncatula (PMID 17437063).
  Biochanin A + UDP-D-glucose => Biochanin A-beta-D-glucoside + UDP